Candidate Homo sapiens genes, from OCR of the figure and alias matching: ANTXR1, FURIN, AN

Caption: Anthrax toxin translocation mechanism. The anthrax toxin protective antigen (PA) first binds to the host cell membrane protein receptor anthrax toxin receptor ANTXR1/2 and then is cleaved by the host cell surface furin family protease to oligomerize. Then, the lethal factor (LF) and edema factor (EF) are recruited by PA oligomers, and the toxin complex is internalized by the host receptor-mediated endocytosis pathway. Acidic conditions within the endosome trigger the structural rearrangement and channel formation of PA for LF/EF translocation into the cytosol. Refolded LF cleaves cytosol target protein MAPKKs from the N-terminal, and refolded EF catalyzes the cAMP formation, thus inducing cell necrosis and edema, respectively. This image was adapted from “Mechanism of Action-Diphtheria Toxin” by BioRender.com (2023), accessed on 9 May 2023. Retrieved from https://app.biorender.com/biorender-templates, accessed on 9 May 2023.
Paper: Cancer Drug Delivery Systems Using Bacterial Toxin Translocation Mechanisms. Linxiang Yin, et al. Bioengineering (Basel). 2023 Jul;10(7):813. PMC10376142, F1
Pathway figure: Cancer Drug Delivery Systems Using Bacterial Toxin Translocation Mechanisms
